# Bulliform cell, tissue not stated

Organism: Oryza sativa
Source: GreenCells
Tissue: tissue not stated

Published markers (2):
- LOC_Os02g45250: -; PCMDB
- LOC_Os06g10600: -; PCMDB
